MNXR130494: reaction in the MetaNetX namespace

Reaction: STAT1 (MNXM162868) + STAT1_activated (MNXM162998) = ((STAT1)(STAT1_activated)) (MNXM163924)
Not balanced or not checked.

The same reaction in each source database:
- SABIO-RK 11416: STAT1 + STAT1_activated = ((STAT1)(STAT1_activated))
